EC 2.4.1.16: chitin synthase (BRENDA) (part 9 of 9)

Cloning (continued):
- the entire region of csmB cDNA is cloned by 5' and 3' RACE methods; Aspergillus nidulans [Takeshita 2006]
- WdChs5p-myc protein has a differential expression feature that is similar to the differential transcription of the WdCHS5 gene, transcriptional regulation is the first and probably the most important control point of the expression ofWdCHS5, overview, expression of wild-type and myc-tagged enzyme in Escherichia coli strain DH5alpha, expression of WdChs5p-myc protein in Wangiella dermatitidis, expression patterns, overview; Exophiala dermatitidis [Liu 2007]

Purification:
- immobilized metal ion affinity chromatography; Saprolegnia monoica [Brown 2016]
- nickel affinity column chromatography; Rhizopus arrhizus [Salgado-Lugo 2016]
- partial; Saccharomyces cerevisiae, Artemia salina [Duran 1978, Horst 1981]
- partial purification of recombinant Chs2 from Pichia pastoris membranes by nickel affinity chromatography; Saccharomyces cerevisiae [Martinez-Rucobo 2009]
- recombinant His-tagged enzyme fragment by nickel affinity chromatography; Spodoptera exigua [Chen 2007]
- recombinant His-tagged transmembrane protein ArCS1_E22TM from Dictyostelium discoideum by nickel affinity chromatography, soluble recombinant ArCS1_E22 proteins can be purified as monomers only at basic pH of 9.0; Atrina rigida [Weiss 2013]

Application:
- agriculture (enzyme deletion mutants are unable to form appressoria on artificial surfaces, except following the application of the exogenous inducers 1,16-hexadecanediol and cyclic adenosine monophosphate. Mutants are significantly reduced in their ability to enter rice plants, but growth in planta is not affected); Pyricularia grisea [Odenbach 2009]
- agriculture (enzyme inhibitors can be useful as potential pesticidal agents); Saccharomyces cerevisiae, Candida albicans [Plant 2008]
- agriculture (gene disruption mutant is not significantly affected in either growth characteristics or pathogenicity on tomato leaves. Mutant exhibits a 31% increase in its chitin content and displays increased sensitivity to Caclofluor White and slightly enhanced tolerance to cell-wall disturbing substances and osmosis regulators); Botrytis cinerea [Cui 2009]
- agriculture (specific disruption of the CHS1 gene results in a 58% reduction of chitin synthase activity, accompanied by decreases of 35% in chitin content, 22% in conidiation, and 16% in macroconidium length. The mutant displays significantly reduced pathogenicity on wheat spikes and seedlings); Fusarium asiaticum [Xu 2010]
- agriculture (the enzyme is a specific target of insecticides); Bombyx mori [Zhuo 2014a]
- analysis (the chs3 gene encoding the chitin synthase 3 is used for synthetically lethality screening for mutation determination, overview); Saccharomyces cerevisiae [Schmidt 2008]

Names used:
- ChsVb belongs to class VII chitin synthases; Fusarium oxysporum [Martin-Urdiroz 2008]
- AaCHS-1; Aedes aegypti [Merzendorfer 2003]
- AgCHS-1; Anopheles gambiae [Merzendorfer 2003]
- AgCHS-2; Anopheles gambiae [Merzendorfer 2003]
- Ar-CS1; Atrina rigida [Weiss 2013]
- BcChsVI; Botrytis cinerea [Cui 2013]
- BmCHSA-2a (splicing variant); Bombyx mori [Xu 2017]
- BmCHSA-2b (splicing variant); Bombyx mori [Xu 2017]
- CaChs1; Candida albicans [Munro 2001]
- CaChs2p; Candida albicans [Gow 1994]
- chitin synthase 1; Exophiala dermatitidis, Saccharomyces cerevisiae, Onchocerca volvulus, Ustilago maydis, Candida albicans, Saprolegnia monoica, Sogatella furcifera [Zheng 2006, Gautier-Lefebvre 2005, Foster 2005, Weber 2006, Kang 2008, Brown 2016, Wang 2019]
- chitin synthase 2; Caenorhabditis elegans, Onchocerca volvulus, Brugia malayi, Ustilago maydis, Saccharomyces cerevisiae, Fusarium oxysporum, Manduca sexta, Saprolegnia monoica, Kluyveromyces lactis [Zhang 2005, Foster 2005, Weber 2006, Martinez-Rucobo 2009, Kang 2008, Martin-Urdiroz 2008, Broehan 2007, Hwang 2007, Gyore 2014, Brown 2016, Rippert 2016]
- chitin synthase 3; Cryptococcus neoformans, Ustilago maydis, Saccharomyces cerevisiae [Banks 2005, Weber 2006, Schmidt 2008]
- chitin synthase 3a; Botrytis cinerea [Magellan 2010]
- chitin synthase 4; Ustilago maydis [Weber 2006]
- chitin synthase 5; Ustilago maydis [Weber 2006]
- chitin synthase 6; Ustilago maydis [Weber 2006]
- chitin synthase 7; Ustilago maydis [Weber 2006]
- chitin synthase A; Spodoptera exigua, Bombyx mori, Mythimna separata [Chen 2008, Zhuo 2014b, Zhai 2017]
- chitin synthase B; Spodoptera exigua [Kumar 2008]
- chitin synthase II; Paracoccidioides brasiliensis [Matute 2007]
- chitin synthase III; Saccharomyces cerevisiae, Candida albicans [Cabib 2003, Sanz 2005, Grabinska 2007, Schmidt 2008, Reyes 2007]
- chitin synthase protein 2; Caenorhabditis elegans [Zhang 2005]
- chitin synthetase I; Kluyveromyces bulgaricus [Bahmed 2005]
- chitin synthetase II; Kluyveromyces bulgaricus [Bahmed 2005]
- chitin synthetase III; Kluyveromyces bulgaricus [Bahmed 2005]
- chitin-UDP acetyl-glucosaminyl transferase 1; Exophiala dermatitidis, Ustilago maydis [Zheng 2006, Weber 2006]
- chitin-UDP acetyl-glucosaminyl transferase 2; Ustilago maydis [Weber 2006]
- chitin-UDP acetyl-glucosaminyl transferase 3; Ustilago maydis [Weber 2006]
- chitin-UDP acetyl-glucosaminyl transferase 4; Ustilago maydis [Weber 2006]
- chitin-UDP acetyl-glucosaminyl transferase 5; Ustilago maydis [Weber 2006]
- chitin-UDP acetyl-glucosaminyl transferase 6; Ustilago maydis [Weber 2006]
- chitin-UDP acetyl-glucosaminyl transferase 7; Ustilago maydis [Weber 2006]
- CHS; Spodoptera exigua, Tribolium castaneum, Colletotrichum graminicola, Saccharomyces cerevisiae, Candida tropicalis, Neurospora crassa, Anopheles gambiae, Cryptococcus neoformans, Atrina rigida, Phytophthora capsici, Aspergillus nidulans, Yarrowia lipolytica, Aspergillus oryzae, Ustilago maydis, Pyricularia oryzae, Fusarium oxysporum, Fusarium verticillioides, Aspergillus fumigatus, Fusarium graminearum, Botrytis cinerea, Exophiala dermatitidis, Penicillium digitatum, Phytophthora infestans, Eurychasma dicksonii [Chen 2008, Kumar 2008, Arakane 2008, Werner 2007, Ji 2014, Ji 2016, Fajardo-Somera 2015, Zhang 2013, Ge 2016, Weiss 2013, Cheng 2019, Noureldin 2018, Ji 2019, Li 2020, Fernandes 2016, Klinter 2019]
- CHS B; Spodoptera exigua, Bombyx mori [Kumar 2008, Zhuo 2014a]
- chs-1; Caenorhabditis elegans, Onchocerca volvulus [Zhang 2005, Foster 2005]
- chs-2; Caenorhabditis elegans, Brugia malayi [Zhang 2005, Foster 2005]
- CHS-3; Neurospora crassa [Riquelme 2007]
- CHS-6; Neurospora crassa [Riquelme 2007]
- Chs1; Ustilago maydis, Candida albicans, Saprolegnia monoica, Rhizopus arrhizus, Sogatella furcifera [Weber 2006, Lenardon 2007, Brown 2016, Salgado-Lugo 2016, Wang 2019]
- Chs1 (isoform); Phytophthora sojae [Cheng 2019]
- CHS1a (splicing variant); Sogatella furcifera [Wang 2019]
- CHS1b (splicing variant); Sogatella furcifera [Wang 2019]
- CHS1p; Saccharomyces cerevisiae, Candida albicans [Kang 2008, Hwang 2007]
- Chs2; Ustilago maydis, Saccharomyces cerevisiae, Manduca sexta, Candida albicans, Saprolegnia monoica, Kluyveromyces lactis, Fusarium graminearum [Weber 2006, Martinez-Rucobo 2009, Broehan 2007, Lenardon 2007, Gyore 2014, Brown 2016, Rippert 2016, Liu 2016]
- CHS2p; Saccharomyces cerevisiae [Kang 2008, Hwang 2007]
- CHS3; Cryptococcus neoformans, Ustilago maydis, Candida albicans [Banks 2005, Weber 2006, Lenardon 2007]
- CHS3a; Botrytis cinerea [Magellan 2010]
- Chs3p; Saccharomyces cerevisiae [Bulik 2003, Kang 2008, Reyes 2007, Hwang 2007]
- CHS4; Ustilago maydis [Weber 2006]
- Chs4p; Saccharomyces cerevisiae [Reyes 2007]
- CHS5; Ustilago maydis, Fusarium verticillioides [Weber 2006, Larson 2011]
- CHS6; Ustilago maydis [Weber 2006]
- CHS7; Ustilago maydis, Fusarium verticillioides [Weber 2006, Larson 2011]
- Chs8; Candida albicans, Ustilago maydis [Lenardon 2007, Treitschke 2010]
- chsA; Aspergillus nidulans, Colletotrichum graminicola, Spodoptera exigua, Mythimna separata [Lee 2004, Ichinomiya 2005, Amnuaykanjanasin 2006, Chen 2008, Zhai 2017]
- chsB; Aspergillus nidulans, Ostrinia furnacalis [Lee 2004, Qu 2012]
- chsC; Aspergillus nidulans [Lee 2004, Ichinomiya 2005]
- chsE; Aspergillus nidulans [Lee 2005]
- CHSI; Colletotrichum graminicola [Werner 2007]
- CHSIIIa; Puccinia graminis f. sp. tritici [Broeker 2011]
- CHSIIIb; Puccinia graminis f. sp. tritici [Broeker 2011]
- class A chitin synthase; Spodoptera exigua, Ostrinia furnacalis [Chen 2007, Qu 2011]
- class I CHS; Neurospora crassa [Riquelme 2007]
- class IV CaChs3p; Candida albicans [Mio 1996]
- class IV chitin synthase; Pleurotus ostreatus [Nishihara 2007b]
- class IV CHS; Neurospora crassa [Riquelme 2007]
- class V chitin synthase; Aspergillus nidulans, Exophiala dermatitidis [Takeshita 2005, Liu 2007]
- class Vb chitin synthase; Colletotrichum graminicola [Amnuaykanjanasin 2006]
- class VII chitin synthase; Fusarium oxysporum [Martin-Urdiroz 2008]
- class-A CHS; Tribolium castaneum [Arakane 2008]
- class-B CHS; Tribolium castaneum [Arakane 2008]
- class-II chitin synthase 1; Exophiala dermatitidis [Zheng 2006]
- CSIII; Candida albicans, Saccharomyces cerevisiae [Sanz 2005, Grabinska 2007, Schmidt 2008, Reyes 2007]
- CsmA; Aspergillus nidulans, Aspergillus fumigatus [Takeshita 2005, Takeshita 2006, Jimenez-Ortigosa 2012, Thammahong 2017]
- CsmB; Aspergillus nidulans, Aspergillus fumigatus [Takeshita 2006, Jimenez-Ortigosa 2012]
- DmCHS-1; Drosophila melanogaster [Merzendorfer 2003]
- DmCHS-2; Drosophila melanogaster [Merzendorfer 2003]
- DmeChSB; Drosophila melanogaster [Merzendorfer 2003, Merzendorfer 2006]
- EhCHS-1; Entamoeba histolytica [Campos-Gongora 2004]
- EhCHS-2; Entamoeba histolytica [Campos-Gongora 2004]
- LcCHS-1; Lucilia cuprina [Merzendorfer 2003]
- LeChs1; Lentinula edodes [Nishihara 2007a]
- LsCHS-1; Lucilia sp. [Rosa 2000]
- Mcs1; Ustilago maydis [Treitschke 2010]
- MsCHS-1; Manduca sexta [Merzendorfer 2003]
- MsCHS1; Manduca sexta [Zimoch 2005]
- MsCHS2; Manduca sexta [Zimoch 2005]
- myosin motor-like chitin synthase; Fusarium oxysporum [Martin-Urdiroz 2008]
- Ov-chs-2; Onchocerca volvulus [Foster 2005]
- PdChsVII; Penicillium digitatum [Gandia 2014]
- TcCHS1; Tribolium castaneum [Arakane 2005]
- TcCHS2; Tribolium castaneum [Arakane 2005]
- Thaps3_J4413; Thalassiosira pseudonana [Shao 2023]
- UDP-GlcNAc:chitin 4-alpha-N-acetylglucosaminyltransferase; Entamoeba histolytica, Entamoeba dispar, Entamoeba invadens [Campos-Gongora 2004]
- UmCHS3; Ustilago maydis [Ruiz-Herrera 2006]
- UmCHS6; Ustilago maydis [Ruiz-Herrera 2006]
- WdCHS1; Exophiala dermatitidis [Zheng 2006]
- WdChs3p; Exophiala dermatitidis [Wang 2002]
- WdChs5p; Exophiala dermatitidis [Liu 2007]

References:
[Duran 1978] Duran, A.; Cabib, E. Solubilization and partial purification of yeast chitin synthetase. Confirmation of the zymogenic nature of the enzyme (1978), J. Biol. Chem., 253, 4419-4425.
[Horst 1981] Horst, M.N. The biosynthesis of crustacean chitin by a microsomal enzyme from larval brine shrimp (1981), J. Biol. Chem., 256, 1412-1419.
[Wang 2002] Wang, Z.; Szaniszlo, P.J. Characterization of WdChs3p, a class III chitin synthase, of Wangiella (Exophiala) dermatitidis, overexpressed in Saccharomyces cerevisiae (2002), Med. Mycol., 40, 283-289.
[Bulik 2003] Bulik, D.A.; Olczak, M.; Lucero, H.A.; Osmond, B.C.; Robbins, P.W.; Specht, C.A. Chitin synthesis in Saccharomyces cerevisiae in response to supplementation of growth medium with glucosamine and cell wall stress (2003), Eukaryot. Cell, 2, 886-900.
[Rosa 2000] Rosa, F.; Sargent, T.D.; Rebbert, M.L.; et al. Insect chitin synthase cDNA sequence, gene organization and expression (2000), Eur. J. Biochem., 267, 6025-6043.
[Cabib 2003] Cabib, E.; Schmidt, M. Chitin synthase III activity, but not the chitin ring, is required for remedial septa formation in budding yeast (2003), FEMS Microbiol. Lett., 224, 299-305.
[Lee 2005] Lee, J.I.; Yu, Y.M.; Rho, Y.M.; Park, B.C.; Choi, J.H.; Park, H.M.; Maeng, P.J. Differential expression of the chsE gene encoding a chitin synthase of Aspergillus nidulans in response to developmental status and growth conditions (2005), FEMS Microbiol. Lett., 249, 121-129.
[Lee 2004] Lee, J.I.; Lee, M.Y.; Park, B.C.; Choi, J.H.; Park, H.M.; Maeng, P.J. Differential expression of the chitin synthase genes of Aspergillus nidulans, chsA, chsB and chsC, in response to developmental status and environmental factors (2004), Fungal Genet. Biol., 41, 635-646.
[Zimoch 2005] Zimoch, L.; Hogenkamp, D.G.; Kramer, K.J.; Muthukrishnan, S.; Merzendorfer, H. Regulation of chitin synthesis in the larval midgut of Manduca sexta (2005), Insect Biochem. Mol. Biol., 35, 515-527.
[Mio 1996] Mio, T.; Sudoh, M.; Satoh, Y.; Nakajima, T.; Arisawa, M.; Yamada-Okabe, H. Role of three chitin synthase genes in the growth of Candida albicans (1996), J. Bacteriol., 178, 2416-2419.
[Merzendorfer 2003] Merzendorfer, H.; Zimoch, L. Chitin metabolism in insects: structure, function and regulation of chitin synthases and chitinases (2003), J. Exp. Biol., 206, 4393-4412.
[Sanz 2005] Sanz, M.; Carrano, L.; Jimenez, C.; Candiani, G.; Trilla, J.A.; Duran, A.; Roncero, C. Candida albicans strains deficient in CHS7, a key regulator of chitin synthase III, exhibit morphogenetic alterations and attenuated virulence (2005), Microbiology, 151, 2623-2636.
[Munro 2001] Munro, C.A.K.W.; Buchan, A.; Henry, K.; Becker, J.M.; Brown, A.J.; Bulawa, C.E.; Gow, N.A.R. Chs1 of Candida albicans is an essential chitin synthase required for synthesis at the septum and for cell integrity (2001), Mol. Microbiol., 39, 1414-1426.
[Gow 1994] Gow, N.A.R.; Robbins, P.W.; Lester, J.W.; Brown, A.J.P.; Fonzi, W.A.; Chapman, T.; Kinsman, O.S. A hyphal-specific chitin synthase gene (CHS2) is not essential for growth, dimorphism, or virulence of Candida albicans (1994), Proc. Natl. Acad. Sci. USA, 91, 6126-6220.
[Campos-Gongora 2004] Campos-Gongora, E.; Ebert, F.; Willhoeft, U.; Said-Fernandez, S.; Tannich, E. Characterization of chitin synthases from Entamoeba (2004), Protist, 155, 323-330.
[Zheng 2006] Zheng, L.; Mendoza, L.; Wang, Z.; Liu, H.; Park, C.; Kauffman, S.; Becker, J.M.; Szaniszlo, P.J. WdChs1p, a class II chitin synthase, is more responsible than WdChs2p (Class I) for normal yeast reproductive growth in the polymorphic, pathogenic fungus Wangiella (Exophiala) dermatitidis (2006), Arch. Microbiol., 185, 316-329.
[Zhang 2005] Zhang, Y.; Foster, J.M.; Nelson, L.S.; Ma, D.; Carlow, C.K. The chitin synthase genes chs-1 and chs-2 are essential for C. elegans development and responsible for chitin deposition in the eggshell and pharynx, respectively (2005), Dev. Biol., 285, 330-339.
[Ichinomiya 2005] Ichinomiya, M.; Yamada, E.; Yamashita, S.; Ohta, A.; Horiuchi, H. Class I and class II chitin synthases are involved in septum formation in the filamentous fungus Aspergillus nidulans (2005), Eukaryot. Cell, 4, 1125-1136.
[Banks 2005] Banks, I.R.; Specht, C.A.; Donlin, M.J.; Gerik, K.J.; Levitz, S.M.; Lodge, J.K. A chitin synthase and its regulator protein are critical for chitosan production and growth of the fungal pathogen Cryptococcus neoformans (2005), Eukaryot. Cell, 4, 1902-1912.
[Grabinska 2007] Grabinska, K.A.; Magnelli, P.; Robbins, P.W. Prenylation of Saccharomyces cerevisiae Chs4p affects chitin synthase III activity and chitin chain length (2007), Eukaryot. Cell, 6, 328-336.
[Gautier-Lefebvre 2005] Gautier-Lefebvre, I.; Behr, J.B.; Guillerm, G.; Muzard, M. Iminosugars as glycosyltransferase inhibitors: synthesis of polyhydroxypyrrolidines and their evaluation on chitin synthase activity (2005), Eur. J. Med. Chem., 40, 1255-1261.
[Ruiz-Herrera 2006] Ruiz-Herrera, J.; Xoconostle-Cazares, B.; Reynaga-Pena, C.G.; Leon-Ramirez, C.; Carabez-Trejo, A. Immunolocalization of chitin synthases in the phytopathogenic dimorphic fungus Ustilago maydis (2006), FEMS Yeast Res., 6, 999-1009.
[Arakane 2005] Arakane, Y.; Muthukrishnan, S.; Kramer, K.J.; Specht, C.A.; Tomoyasu, Y.; Lorenzen, M.D.; Kanost, M.; Beeman, R.W. The Tribolium chitin synthase genes TcCHS1 and TcCHS2 are specialized for synthesis of epidermal cuticle and midgut peritrophic matrix (2005), Insect Mol. Biol., 14, 453-463.
[Merzendorfer 2006] Merzendorfer, H. Insect chitin synthases: a review (2006), J. Comp. Physiol. B, 176, 1-15.
[Foster 2005] Foster, J.M.; Zhang, Y.; Kumar, S.; Carlow, C.K. Parasitic nematodes have two distinct chitin synthases (2005), Mol. Biochem. Parasitol., 142, 126-132.
[Takeshita 2005] Takeshita, N.; Ohta, A.; Horiuchi, H. CsmA, a class V chitin synthase with a myosin motor-like domain, is localized through direct interaction with the actin cytoskeleton in Aspergillus nidulans (2005), Mol. Biol. Cell, 16, 1961-1970.
[Takeshita 2006] Takeshita, N.; Yamashita, S.; Ohta, A.; Horiuchi, H. Aspergillus nidulans class V and VI chitin synthases CsmA and CsmB, each with a myosin motor-like domain, perform compensatory functions that are essential for hyphal tip growth (2006), Mol. Microbiol., 59, 1380-1394.
[Weber 2006] Weber, I.; Assmann, D.; Thines, E.; Steinberg, G. Polar localizing class V myosin chitin synthases are essential during early plant infection in the plant pathogenic fungus Ustilago maydis (2006), Plant Cell, 18, 225-242.
[Bahmed 2005] Bahmed, K.; Quiles, F.; Wathier, M.; Bonaly, R.; Benallaoua, S.; Pucci, B.; Coulon, J. Use of dansyl N-acetyl glucosamine as substrate for chitin synthetase activities (2005), Proc. Biochem., 40, 2523-2529.
[Amnuaykanjanasin 2006] Amnuaykanjanasin, A.; Epstein, L. A class Vb chitin synthase in Colletotrichum graminicola is localized in the growing tips of multiple cell types, in nascent septa, and during septum conversion to an end wall after hyphal breakage (2006), Protoplasma, 227, 155-164.
[Martinez-Rucobo 2009] Martinez-Rucobo, F.W.; Eckhardt-Strelau, L.; Terwisscha van Scheltinga, A.C. Yeast chitin synthase 2 activity is modulated by proteolysis and phosphorylation (2009), Biochem. J., 417, 547-554.
[Kang 2008] Kang, T.H.; Hwang, E.I.; Yun, B.S.; Shin, C.S.; Kim, S.U. Chitin synthase 2 inhibitory activity of O-methyl pisiferic acid and 8,20-dihydroxy-9(11),13-abietadien-12-one, isolated from Chamaecyparis pisifera (2008), Biol. Pharm. Bull., 31, 755-759.
[Chen 2008] Chen, X.; Tian, H.; Zou, L.; Tang, B.; Hu, J.; Zhang, W. Disruption of Spodoptera exigua larval development by silencing chitin synthase gene A with RNA interference (2008), Bull. Entomol. Res., 98, 613-619.
[Kumar 2008] Kumar, N.S.; Tang, B.; Chen, X.; Tian, H.; Zhang, W. Molecular cloning, expression pattern and comparative analysis of chitin synthase gene B in Spodoptera exigua (2008), Comp. Biochem. Physiol. B, 149, 447-453.
[Riquelme 2007] Riquelme, M.; Bartnicki-Garcia, S.; Gonzalez-Prieto, J.M.; Sanchez-Leon, E.; Verdin-Ramos, J.A.; Beltran-Aguilar, A.; Freitag, M. Spitzenkorper localization and intracellular traffic of green fluorescent protein-labeled CHS-3 and CHS-6 chitin synthases in living hyphae of Neurospora crassa (2007), Eukaryot. Cell, 6, 1853-1864.
[Martin-Urdiroz 2008] Martin-Urdiroz, M.; Roncero, M.I.; Gonzalez-Reyes, J.A.; Ruiz-Roldan, C. ChsVb, a class VII chitin synthase involved in septation, is critical for pathogenicity in Fusarium oxysporum (2008), Eukaryot. Cell, 7, 112-121.
[Liu 2007] Liu, H.; Szaniszlo, P.J. Transcription and expression analyses of WdCHS5, which encodes a class V chitin synthase with a myosin motor-like domain in Wangiella (Exophiala) dermatitidis (2007), FEMS Microbiol. Lett., 276, 99-105.
[Schmidt 2008] Schmidt, M.; Drgon, T.; Bowers, B.; Cabib, E. Hyperpolarized growth of Saccharomyces cerevisiae cak1P212S and cla4 mutants weakens cell walls and renders cells dependent on chitin synthase 3 (2008), FEMS Yeast Res., 8, 362-373.
[Matute 2007] Matute, D.R.; Torres, I.P.; Salgado-Salazar, C.; Restrepo, A.; McEwen, J.G. Background selection at the chitin synthase II (chs2) locus in Paracoccidioides brasiliensis species complex (2007), Fungal Genet. Biol., 44, 357-367.
[Chen 2007] Chen, X.; Yang, X.; Senthil Kumar, N.; Tang, B.; Sun, X.; Qiu, X.; Hu, J.; Zhang, W. The class A chitin synthase gene of Spodoptera exigua: molecular cloning and expression patterns (2007), Insect Biochem. Mol. Biol., 37, 409-417.
[Arakane 2008] Arakane, Y.; Specht, C.A.; Kramer, K.J.; Muthukrishnan, S.; Beeman, R.W. Chitin synthases are required for survival, fecundity and egg hatch in the red flour beetle, Tribolium castaneum (2008), Insect Biochem. Mol. Biol., 38, 959-962.
[Reyes 2007] Reyes, A.; Sanz, M.; Duran, A.; Roncero, C. Chitin synthase III requires Chs4p-dependent translocation of Chs3p into the plasma membrane (2007), J. Cell Sci., 120, 1998-2009.
[Broehan 2007] Broehan, G.; Zimoch, L.; Wessels, A.; Ertas, B.; Merzendorfer, H. A chymotrypsin-like serine protease interacts with the chitin synthase from the midgut of the tobacco hornworm (2007), J. Exp. Biol., 210, 3636-3643.
[Plant 2008] Plant, A.; Thompson, P.; Williams, D.M. Stereoselective synthesis of novel uracil polyoxin C conjugates as substrate analogues of chitin synthase (2008), J. Org. Chem., 73, 3714-3724.
[Lenardon 2007] Lenardon, M.D.; Whitton, R.K.; Munro, C.A.; Marshall, D.; Gow, N.A. Individual chitin synthase enzymes synthesize microfibrils of differing structure at specific locations in the Candida albicans cell wall (2007), Mol. Microbiol., 66, 1164-1173.
[Werner 2007] Werner, S.; Sugui, J.A.; Steinberg, G.; Deising, H.B. A chitin synthase with a myosin-like motor domain is essential for hyphal growth, appressorium differentiation, and pathogenicity of the maize anthracnose fungus Colletotrichum graminicola (2007), Mol. Plant Microbe Interact., 20, 1555-1567.
[Nishihara 2007a] Nishihara, M.; Watanabe, A.; Asada, Y. Isolation and characterization of the gene encoding a chitin synthase with a myosin motor-like domain from the edible basidiomycetous mushroom, Lentinula edodes, and its expression in the course of fruit-body formation (2007), Mycoscience, 48, 109-116.
[Nishihara 2007b] Nishihara, M.; Watanabe, A.; Asada, Y. Isolation, characterization, and expression analysis of a class IV chitin synthase gene from the edible basidiomycetous mushroom Pleurotus ostreatus (2007), Mycoscience, 48, 176-181.
[Hwang 2007] Hwang, E.I.; Lee, Y.M.; Lee, S.M.; Yeo, W.H.; Moon, J.S.; Kang, T.H.; Park, K.D.; Kim, S.U. Inhibition of chitin synthase 2 and antifungal activity of lignans from the stem bark of Lindera erythrocarpa (2007), Planta Med., 73, 679-682.
[Cui 2009] Cui, Z.; Ding, Z.; Yang, X.; Wang, K.; Zhu, T. Gene disruption and characterization of a class V chitin synthase in Botrytis cinerea (2009), Can. J. Microbiol., 55, 1267-1274.
[Xu 2010] Xu, Y.B.; Li, H.P.; Zhang, J.B.; Song, B.; Chen, F.F.; Duan, X.J.; Xu, H.Q.; Liao, Y.C. Disruption of the chitin synthase gene CHS1 from Fusarium asiaticum results in an altered structure of cell walls and reduced virulence (2010), Fungal Genet. Biol., 47, 205-215.
[Odenbach 2009] Odenbach, D.; Thines, E.; Anke, H.; Foster, A.J. The Magnaporthe grisea class VII chitin synthase is required for normal appressorial development and function (2009), Mol. Plant Pathol., 10, 81-94.
[Jimenez-Ortigosa 2012] Jimenez-Ortigosa, C.; Aimanianda, V.; Muszkieta, L.; Mouyna, I.; Alsteens, D.; Pire, S.; Beau, R.; Krappmann, S.; Beauvais, A.; Dufrene, Y.F.; Roncero, C.; Latge, J.P. Chitin synthases with a myosin motor-like domain controls the resistance of Aspergillus fumigatus to echinocandins (2012), Antimicrob. Agents Chemother., 56, 6121-6131.
[Magellan 2010] Magellan, H.; Drujon, T.; Thellend, A.; Piffeteau, A.; Becker, H. Expression in E. coli and characterization of the catalytic domain of Botrytis cinerea chitin synthase (2010), BMC Res. Notes, 3, 299.
[Larson 2011] Larson, T.M.; Kendra, D.F.; Busman, M.; Brown, D.W. Fusarium verticillioides chitin synthases CHS5 and CHS7 are required for normal growth and pathogenicity (2011), Curr. Genet., 57, 177-189.
[Qu 2011] Qu, M.; Yang, Q. A novel alternative splicing site of class A chitin synthase from the insect Ostrinia furnacalis - gene organization, expression pattern and physiological significance (2011), Insect Biochem. Mol. Biol., 41, 923-931.
[Qu 2012] Qu, M.; Yang, Q. Physiological significance of alternatively spliced exon combinations of the single-copy gene class A chitin synthase in the insect Ostrinia furnacalis (Lepidoptera) (2012), Insect Mol. Biol., 21, 395-404.
[Broeker 2011] Broeker, K.; Fehser, S.; Tenberge, K.; Moerschbacher, B. Two class III chitin synthases specifically localized in appressoria and haustoria of Puccinia graminis f. sp. tritici (2011), Physiol. Mol. Plant Pathol., 76, 27-33.
[Treitschke 2010] Treitschke, S.; Doehlemann, G.; Schuster, M.; Steinberg, G. The myosin motor domain of fungal chitin synthase V is dispensable for vesicle motility but required for virulence of the maize pathogen Ustilago maydis (2010), Plant Cell, 22, 2476-2494.
[Zhuo 2014a] Zhuo, W.; Chu, F.; Kong, L.; Tao, H.; Sima, Y.; Xu, S. Chitin synthase B: a midgut-specific gene induced by insect hormones and involved in food intake in Bombyx mori larvae (2014), Arch. Insect Biochem. Physiol., 85, 36-47.
[Ji 2014] Ji, Q.; Yang, D.; Wang, X.; Chen, C.; Deng, Q.; Ge, Z.; Yuan, L.; Yang, X.; Liao, F. Design, synthesis and evaluation of novel quinazoline-2,4-dione derivatives as chitin synthase inhibitors and antifungal agents (2014), Bioorg. Med. Chem., 22, 3405-3413.
[Cui 2013] Cui, Z.; Wang, Y.; Lei, N.; Wang, K.; Zhu, T. Botrytis cinerea chitin synthase BcChsVI is required for normal growth and pathogenicity (2013), Curr. Genet., 59, 119-128.
[Ji 2016] Ji, Q.; Ge, Z.; Ge, Z.; Chen, K.; Wu, H.; Liu, X.; Huang, Y.; Yuan, L.; Yang, X.; Liao, F. Synthesis and biological evaluation of novel phosphoramidate derivatives of coumarin as chitin synthase inhibitors and antifungal agents (2016), Eur. J. Med. Chem., 108, 166-176.
[Gandia 2014] Gandia, M.; Harries, E.; Marcos, J.F. The myosin motor domain-containing chitin synthase PdChsVII is required for development, cell wall integrity and virulence in the citrus postharvest pathogen Penicillium digitatum (2014), Fungal Genet. Biol., 67, 58-70.
[Fajardo-Somera 2015] Fajardo-Somera, R.A.; Joehnk, B.; Bayram, O.e.; Valerius, O.; Braus, G.H.; Riquelme, M. Dissecting the function of the different chitin synthases in vegetative growth and sexual development in Neurospora crassa (2015), Fungal Genet. Biol., 75, 30-45.
[Zhang 2013] Zhang, X.; Yan Zhu, K. Biochemical characterization of chitin synthase activity and inhibition in the African malaria mosquito, Anopheles gambiae (2013), Insect Sci., 20, 158-166.
[Gyore 2014] Gyore, J.; Parameswar, A.R.; Hebbard, C.F.; Oh, Y.; Bi, E.; Demchenko, A.V.; Price, N.P.; Orlean, P. 2-Acylamido analogues of N-acetylglucosamine prime formation of chitin oligosaccharides by yeast chitin synthase 2 (2014), J. Biol. Chem., 289, 12835-12841.
[Ge 2016] Ge, Z.; Ji, Q.; Chen, C.; Liao, Q.; Wu, H.; Liu, X.; Huang, Y.; Yuan, L.; Liao, F. Synthesis and biological evaluation of novel 3-substituted amino-4-hydroxylcoumarin derivatives as chitin synthase inhibitors and antifungal agents (2016), J. Enzyme Inhib. Med. Chem., 31, 219-228.
[Weiss 2013] Weiss, I.M.; Lueke, F.; Eichner, N.; Guth, C.; Clausen-Schaumann, H. On the function of chitin synthase extracellular domains in biomineralization (2013), J. Struct. Biol., 183, 216-225.
[Zhuo 2014b] Zhuo, W.; Fang, Y.; Kong, L.; Li, X.; Sima, Y.; Xu, S. Chitin synthase A: a novel epidermal development regulation gene in the larvae of Bombyx mori (2014), Mol. Biol. Rep., 41, 4177-4186.
[Cheng 2019] Cheng, W.; Lin, M.; Qiu, M.; Kong, L.; Xu, Y.; Li, Y.; Wang, Y.; Ye, W.; Dong, S.; He, S.; Wang, Y. Chitin synthase is involved in vegetative growth, asexual reproduction and pathogenesis of Phytophthora capsici and Phytophthora sojae (2019), Environ. Microbiol., 21, 4537-4547 .
[Noureldin 2018] Noureldin, N.A.; Kothayer, H.; Lashine, E.M.; Baraka, M.M.; Huang, Y.; Li, B.; Ji, Q. Design, synthesis and biological evaluation of novel quinazoline-2,4-diones conjugated with different amino acids as potential chitin synthase inhibitors (2018), Eur. J. Med. Chem., 152, 560-569 .
[Ji 2019] Ji, Q.; Deng, Q.; Li, B.; Li, B.; Shen, Y. Design, synthesis and biological evaluation of novel 5-(piperazin-1-yl)quinolin-2(1H)-one derivatives as potential chitin synthase inhibitors and antifungal agents (2019), Eur. J. Med. Chem., 180, 204-212 .
[Li 2020] Li, B.; Shen, Y.; Wu, H.; Wu, X.; Yuan, L.; Ji, Q. Design, synthesis and biological evaluation of novel 3,4-dihydro-2(1H)-quinolinone derivatives as potential chitin synthase inhibitors and antifungal agents (2020), Eur. J. Med. Chem., 195, 112278 .
[Brown 2016] Brown, C.; Szpryngiel, S.; Kuang, G.; Srivastava, V.; Ye, W.; McKee, L.S.; Tu, Y.; Maeler, L.; Bulone, V. Structural and functional characterization of the microtubule interacting and trafficking domains of two oomycete chitin synthases (2016), FEBS J., 283, 3072-3088 .
[Fernandes 2016] Fernandes, C.; Gow, N.; Goncalves, T. The importance of subclasses of chitin synthase enzymes with myosin-like domains for the fitness of fungi (2016), Fungal Biol. Rev., 30, 1-14 .
[Rippert 2016] Rippert, D.; Heinisch, J.J. Investigation of the role of four mitotic septins and chitin synthase 2 for cytokinesis in Kluyveromyces lactis (2016), Fungal Genet. Biol., 94, 69-78 .
[Salgado-Lugo 2016] Salgado-Lugo, H.; Sanchez-Arreguin, A.; Ruiz-Herrera, J. Heterologous expression of an active chitin synthase from Rhizopus oryzae (2016), Fungal Genet. Biol., 97, 10-17 .
[Xu 2017] Xu, G.; Zhang, J.; Lyu, H.; Liu, J.; Ding, Y.; Feng, Q.; Song, Q.; Zheng, S. BmCHSA-2b, a Lepidoptera specific alternative splicing variant of epidermal chitin synthase, is required for pupal wing development in Bombyx mori (2017), Insect Biochem. Mol. Biol., 87, 117-126 .
[Thammahong 2017] Thammahong, A.; Caffrey-Card, A.K.; Dhingra, S.; Obar, J.J.; Cramer, R.A. Aspergillus fumigatus trehalose-regulatory subunit homolog moonlights to mediate cell wall homeostasis through modulation of chitin synthase activity (2017), mBio, 8, e00056-17 .
[Klinter 2019] Klinter, S.; Bulone, V.; Arvestad, L. Diversity and evolution of chitin synthases in oomycetes (Straminipila Oomycota) (2019), Mol. Phylogenet. Evol., 139, 106558 .
[Zhai 2017] Zhai, Y.; Fan, X.; Yin, Z.; Yue, X.; Men, X.; Zheng, L.; Zhang, W. Identification and functional analysis of chitin synthase A in oriental armyworm, Mythimna separata (2017), Proteomics, 17, 1700165 .
[Liu 2016] Liu, Z.; Zhang, X.; Liu, X.; Fu, C.; Han, X.; Yin, Y.; Ma, Z. The chitin synthase FgChs2 and other FgChss co-regulate vegetative development and virulence in F. graminearum (2016), Sci. Rep., 6, 34975 .
[Wang 2019] Wang, Z.; Yang, H.; Zhou, C.; Yang, W.J.; Jin, D.C.; Long, G.Y. Molecular cloning, expression, and functional analysis of the chitin synthase 1 gene and its two alternative splicing variants in the white-backed planthopper, Sogatella furcifera (Hemiptera Delphacidae) (2019), Sci. Rep., 9, 1087 .
[Shao 2023] Shao, Z.; Ampomah, O.; Vieira, F.R.J.; Dorrell, R.G.; Li, S.; Tirichine, L.; Bulone, V.; Duan, D.; Bowler, C. Characterization of a marine diatom chitin synthase using a combination of meta-omics, genomics, and heterologous expression approaches (2023), mSystems, 8, e0113122.